Pathway: dTTP biosynthesis
Organism: Pseudomonas putida (strain ATCC 47054 / DSM 6125 / CFBP 8728 / NCIMB 11950 / KT2440)

Class: Pyrimidine metabolism

Member: Thymidylate synthase, gene thyA (PP_5141), UniProt Q88CN9, EC 2.1.1.45
  dUMP + (6R)-5,10-methylene-5,6,7,8-tetrahydrofolate = 7,8-dihydrofolate + dTMP [RHEA:12104]
  Location: Cytoplasm
  Evidence for the pathway: by sequence model
